A drug

[Properties]
  Formula: C45H54F2N4O8. (C4H6O6)2
  Exact mass: 1116.4238
  Mol weight: 1117.10

[Efficacy]
  Antineoplastic, Tubulin polymerization inhibitor

[Pathways of the targets]
  Gap junction (hsa04540)

[Interactions]
  DDI search

[Class]
  Antineoplastic
  DG01965  Vinca alkaloid antineoplastic

Name of this drug: Vinflunine ditartrate (USAN)
KEGG drug D09032
Also called: Javlor (TN)

[Classification]
  Anatomical Therapeutic Chemical (ATC) classification > L ANTINEOPLASTIC AND IMMUNOMODULATING AGENTS > L01 ANTINEOPLASTIC AGENTS > L01C PLANT ALKALOIDS AND OTHER NATURAL PRODUCTS > L01CA Vinca alkaloids and analogues > L01CA05 Vinflunine
  Drug groups > Antineoplastic > DG01965  Vinca alkaloid antineoplastic
  Target-based classification of drugs > Not elsewhere classified > Cellular process > Cytoskeleton > TUBB
  New drug approvals in Europe [br08329.html] > European public assessment reports (EPAR) authorised medicine

[Comment]
  Synthesised vinca alkaloid
  ATC code: L01CA05

[Cross-references]
  CAS: 194468-36-5
  PubChem: 96025715
  LigandBox: D09032
